EC 2.5.1.95: xanthan ketal pyruvate transferase (BRENDA)
MetaCyc pathways: xanthan biosynthesis

Protein:
- Xanthomonas campestris pv. campestris, Xanthomonas campestris [Katzen 1998, Marzocca 1991, Hager 2019]

Natural substrates and products:
- phosphoenolpyruvate + D-Man-beta-(1->4)-D-GlcA-beta-(1->2)-D-Man-alpha-(1->3)-D-Glc-beta-(1->4)-D-Glc-alpha-1-diphospho-ditrans,octacis-undecaprenol -> 4,6-CH3(COO-)C-D-Man-beta-(1->4)-D-GlcA-beta-(1->2)-D-Man-alpha-(1->3)-D-Glc-beta-(1->4)-D-Glc-alpha-1-diphospho-ditrans,octacis-undecaprenol + phosphate (the enzyme is involved in the biosynthesis of the polysaccharide xanthan. 30-40% of xanthan terminal mannose residues of xanthan have a 4,6-O-(1-carboxyethan-1,1-diyl) ketal group); Xanthomonas campestris [Marzocca 1991]
- phosphoenolpyruvate + xanthan -> ?; Xanthomonas campestris [Hager 2019]

Substrates and products:
- also acts on the 6-O-acetyl derivative of the inner mannose unit; Xanthomonas campestris [Marzocca 1991]
- phosphoenolpyruvate + D-Man-beta-(1->4)-D-GlcA-beta-(1->2)-D-Man-alpha-(1->3)-D-Glc-beta-(1->4)-D-Glc-alpha-1-diphospho-ditrans,octacis-undecaprenol -> 4,6-CH3(COO-)C-D-Man-beta-(1->4)-D-GlcA-beta-(1->2)-D-Man-alpha-(1->3)-D-Glc-beta-(1->4)-D-Glc-alpha-1-diphospho-ditrans,octacis-undecaprenol + phosphate; Xanthomonas campestris [Marzocca 1991]

Function:
- malfunction (the mutant strain is unable to synthesize the pyruvylated intermediate in vitro. Enzyme activity is not essential for polysaccharide production since inactivation of gumL does not affect polymerization. gumL mutants are not affected in growth and produce normal nonpyruvylated polymer levels); Xanthomonas campestris pv. campestris [Katzen 1998]
- physiological function (the enzyme is essential for successful colonization and pathogenesis in planta); Xanthomonas campestris [Hager 2019]
- physiological function (the enzyme is involved in the biosynthesis of the polysaccharide xanthan. 30-40% of xanthan terminal mannose residues of xanthan have a 4,6-O-(1-carboxyethan-1,1-diyl) ketal group); Xanthomonas campestris [Marzocca 1991]

Cloning:
- expression in Escherichia coli; Xanthomonas campestris [Marzocca 1991]

Names used:
- GumL; Xanthomonas campestris pv. campestris [Katzen 1998]

References:
[Katzen 1998] Katzen, F.; Ferreiro, D.U.; Oddo, C.G.; Ielmini, M.V.; Becker, A.; Pühler, A.; Ielpi, L. Xanthomonas campestris pv. campestris gum mutants: effects on xanthan biosynthesis and plant virulence (1998), J. Bacteriol., 180, 1607-1617.
[Marzocca 1991] Marzocca, M.P.; Harding, N.E.; Petroni, E.A.; Cleary, J.M.; Ielpi, L. Location and cloning of the ketal pyruvate transferase gene of Xanthomonas campestris (1991), J. Bacteriol., 173, 7519-7524.
[Hager 2019] Hager, F.; Suetzl, L.; Stefanovic, C.; Blaukopf, M.; Schaeffer, C. Pyruvate substitutions on glycoconjugates (2019), Int. J. Mol. Sci., 20, 4929 .